Possible Homo sapiens genes, matched automatically to the figure's text: ACO1, PDHB, OGDHL, CS, IDH3A, FH, MDH2, SUCLG2, IDH3B, IDH2, PCK2

Caption: Kreb’s cycle altered in ovarian cancer. Green rectangle without red mark means species-specific enzymes. White rectangle means reference pathway. The solid line means molecular interaction. The dot line means indirect effect. The circle means mostly chemical complex. ACO1, cytoplasmic aconitate hydratase; PDHB, pyruvate dehydrogenase E1 subunit beta; IDH2, isocitrate dehydrogenase (NADP(+)) 2; CS, citrate synthase; IDH3A, mitochondrial isocitrate dehydrogenase [NAD] subunit alpha; FH, fumarate hydratase; MDH2, malate dehydrogenase 2; SUCLG2, succinate–CoA ligase GDP-forming subunit beta; IDH3B, isocitrate dehydrogenase (NAD(+)) 3 noncatalytic subunit beta; OGDHL, oxoglutarate dehydrogenase L; PCK2, mitochondrial phosphoenolpyruvate carboxykinase [GTP]
Paper: Quantitative proteomics revealed energy metabolism pathway alterations in human epithelial ovarian carcinoma and their regulation by the antiparasite drug ivermectin: data interpretation in the context of 3P medicine. Na Li, et al. EPMA J. 2020 Dec;11(4):661-694. PMC7680500, F3
Pathway figure: Quantitative proteomics revealed energy metabolism pathway alterations in human epithelial ovarian carcinoma and their regulation by the antiparasite drug ivermectin: data interpretation in the context of 3P medicine
